Organism: Homo sapiens

Regulation collected from pathway and interaction resources:
- SRC (Proto-oncogene tyrosine-protein kinase Src) acts on [this gene product] [PhosphoSite, dbPTM, iPTMnet; PMID 20534535]
- FOXP3 (Forkhead box protein P3) regulates transcription of [this gene product] [HTRIdb; PMID 20554955]
- Phosphorylation at Tyr151 by SRC [dbPTM; PMID 20534535]
- Phosphorylation at Tyr167 by SRC [PhosphoSite, dbPTM; PMID 20534535]
- Phosphorylation at Tyr171 by SRC [PhosphoSite, dbPTM; PMID 20534535]
- Phosphorylation at Tyr177 by SRC [dbPTM; PMID 20534535]
- Binding partners, no direction known: ITCH [HPRD, LMPID; PMID 15252135, 20855944]; NEDD4L [HINT, HPRD, Lit-BM-17; PMID 12050153, 33961781, 15252135, 19953087]

Intercellular roles and location: intracellular, transmembrane

Target: NDFIP2
Identifier: Q9NV92
Protein name: NEDD4 family-interacting protein 2